Mrpl52 (MGI:MGI:1916086)
GO-CAM causal activity model. Organism: Mus musculus.

Other statements:
- Mrpl52 (located in mitochondrion) [high throughput direct assay: PMID 18614015]